Pathway figure: Functional duality of Cdk5 in cancer is determined by its subcellular localization
Paper: The Duality of Cdk5: A Master Regulator in Neurodevelopment and a Hijacked Oncogene in Cancer. Yoshiaki V. Nishimura, et al. Cells. 2025 Dec;14(23). PMC12691403, F7
Possible Homo sapiens genes, matched automatically to the figure's text: CDK5, ATM, STAT3

Caption: The functional duality of Cdk5 in cancer is determined by its subcellular localization. (A) In gastric cancer, nuclear Cdk5 acts as a tumor suppressor by inducing p16INK4a expression, which leads to cell cycle arrest and tumor growth inhibition. (B) In many other cancers, cytoplasmic and membrane-associated Cdk5/p35 functions as an oncogene. It drives proliferation, metastasis, and therapy resistance by phosphorylating a diverse range of substrates in different cellular compartments, including Rb and STAT3 in the nucleus and FAK at the cell membrane. Green arrows indicate activation or promotion pathways, while red T-bars indicate inhibition
